TGF-beta signaling pathway

Organism: multiple species (generic pathway)
Source: PANTHER Pathway P00052

Outcomes:
- Gene Transcription: activators (+): p42/p44MAPKs {active}
- Gene Transcription: activators (+): JNK {active}
- Gene Transcription: activators (+): Complex (Co-activators corepressors/Co-Smads/ RSmads)
- Gene Transcription: activators (+): P38 {active}

PMID: 11586292
PMID: 9759503

Steps (the source gives no order; links and order are inferred where one step's product is used by another):

(1) Heterodimer association
Inputs: TGFbetareceptors [cytosol] + TGFbeta
Outputs: Complex (TGFbetareceptor I/TGFbetareceptor II/ TGF_beta) [cytosol]
Negative regulators: FKBP12 [cytosol] | BAMBI [cytosol]
Where:
  TGFbetareceptors: family of Homo sapiens BMPR1B, BMPR2, ACVR1C, BMPR1A, ACVR2B, TGFBR1, AMHR2, ACVR1, TGFBR2, ACVR2A, ACVRL1, ACVR1B; Anopheles gambiae 1272354; Bos taurus ACVR2A, BMPR1A, ACVR2B, BMPR1B, ACVR1C, ACVRL1, ACVR1, TGFBR1, TGFBR2, ACVR1B; Caenorhabditis elegans daf-1, daf-4, sma-6; Canis lupus familiaris BMPR2, TGFBR2, TGFBR1, BMPR1A; Danio rerio bmpr1aa, acvr1ba, acvr1l; Drosophila melanogaster sax, tkv, babo, wit, put; Gallus gallus ACVR2A, BMPR2, ChALK5, BMPR1A, ACVR2B, TGFBR2, BMPR1B; Macaca mulatta ACVR1, ACVRL1, BMPR1B, TGFBR1, ACVR1C, BMPR2, ACVR2B, BMPR1A, ACVR2A, TGFBR2, AMHR2; Monodelphis domestica ACVR2B, BMPR2, BMPR1B, ACVR1C, ACVR2A; Mus musculus Tgfbr1, Acvr2a, Tgfbr2, Bmpr1b, Acvr2b, Amhr2, Bmpr2, Acvr1c, Bmpr1a, Acvrl1, Acvr1, Acvr1b; Pan troglodytes BMPR1B, ACVR2B, ACVRL1, AMHR2, ACVR1, TGFBR1, ACVR1C, ACVR1B, ACVR2A, BMPR2, BMPR1A, TGFBR2; Rattus norvegicus Acvr1c, Tgfbr1, Tgfbr2, Acvr2b, Acvr2a, Amhr2, Acvrl1, Bmpr1a, Acvr1, Acvr1b; Xenopus tropicalis acvr2b
  TGFbeta: family of Homo sapiens BMP10, BMP2, BMP1, TGFB3, TLL2, INHBB, GDF7, BMP5, BMP7, GDF2, BMP3, GDF9, BMP8B, LEFTY1, BMP4, INHBE, GDF3, BMP8A, GDF11, INHBA, MSTN, GDF1, INHBC, BMP15, TLL1, LEFTY2, GDF10, GDF5, GDNF, NODAL, TGFB2, GDF6, BMP6, GDF15; Anopheles gambiae AGAP000824, 1280735; Bos taurus GDF5, TLL2, INHBB, BMP15, TGFB3, MSTN, GDF9, BMP4, GDF11, TGFB2, BMP1, GDF10, TLL1, INHBA, BMP10, BMP2, BMP5, GDNF, BMP7; Caenorhabditis elegans dbl-1, unc-129, tig-2, nas-39, daf-7; Canis lupus familiaris BMP10, GDF5, BMP2, BMP1, INHBA, BMP4, MSTN, BMP5, TGFB2, TGFB1, TLL1; Danio rerio gdf6b, gdf9, lft2, bmp4, spaw, tgfb1a, bmp2a, mstna, ndr1, tgfb3, bmp7a, tgfb2, ndr2, gdnfa, gdf3, bmp2b, gdf11, inhbaa, mstnb, A0A8M1P9H5, lft1, tll1, inhbb; Drosophila melanogaster Actbeta, mav, daw, tok, myo, scw, dpp, gbb, tld; Gallus gallus GDF5, LEFTY1, TLL1, INHBA, cVg1, MSTN, GDF9, BMP2, BMP4, DSL1, BMP5, BMP15, BMP7, TGFB2; Macaca mulatta BMP15, TGFB3, BMP4, BMP6, TLL1, MSTN, BMP7, BMP3, GDF1, GDF10, BMP5, INHBC, TLL2, BMP10, GDF2, BMP1, NODAL, LOC699676, TGFB2; Monodelphis domestica A0A5F8GLD1, BMP7, TLL1; Mus musculus Inhba, Bmp2, Inhbc, Bmp7, Gdf15, Gdf11, Lefty2, Bmp10, Bmp8a, Bmp3, Tll2, Bmp8b, Gdf6, Inhbe, Mstn, Gdf10, Tgfb1, Gdf3, Tgfb3, Bmp4, Inhbb, Tgfb2, Gdf5, Bmp6, Tll1, Bmp15, Gdf9, Nodal, Bmp5, Gdf2, Gdf1, Gdf7, Bmp1, Lefty1; Ornithorhynchus anatinus INHBA, BMP7; Pan troglodytes BMP5, GDF6, GDF3, TLL1, BMP6, GDF7, BMP7, GDF15, INHBE, BMP15, GDF5, TGFB2, BMP4, INHBA, BMP8B, GDNF, TLL2, BMP1, LEFTY2, BMP3, GDF11, GDF9, TGFB3, BMP2, TGFB1, INHBC, GDF10, NODAL; Rattus norvegicus Gdf9, Gdnf, Inhbb, Bmp15, Inhbc, Cers1, Gdf10, Nodal, Tll2, Gdf11, Tgfb3, Inhba, Gdf6, Mstn, Bmp7, Gdf15, Bmp10, Inhbe, Tll1, Bmp2, Lefty1, Lefty2, Bmp3, Bmp5, Bmp4, Gdf7, Bmp1, Tgfb1, Tgfb2; Strongylocentrotus purpuratus GeneID_373196; Xenopus tropicalis bmp1, bmp7.2, gdf3, bmp2
  Complex (TGFbetareceptor I/TGFbetareceptor II/ TGF_beta) = complex of TGFbetareceptor I, TGFbeta, TGFbetareceptor II
  TGFbetareceptor I: family of Homo sapiens BMPR1B, ACVR1C, BMPR1A, TGFBR1, ACVR1, ACVR1B, ACVRL1; Bos taurus BMPR1A, BMPR1B, ACVR1C, ACVRL1, ACVR1, TGFBR1, ACVR1B; Caenorhabditis elegans sma-6; Canis lupus familiaris TGFBR1, BMPR1A; Danio rerio bmpr1aa, A0A8M1N2A7, acvrl1, acvr1ba, acvr1l; Drosophila melanogaster sax, tkv, babo; Gallus gallus ChALK5, BMPR1A, BMPR1B; Macaca mulatta ACVR1, ACVRL1, BMPR1B, TGFBR1, ACVR1C, BMPR1A; Monodelphis domestica BMPR1B, ACVR1C; Mus musculus Tgfbr1, Bmpr1b, Acvr1c, Bmpr1a, Acvrl1, Acvr1, Acvr1b; Pan troglodytes BMPR1B, ACVRL1, ACVR1, TGFBR1, ACVR1C, ACVR1B, BMPR1A; Rattus norvegicus Acvr1c, Tgfbr1, Acvrl1, Bmpr1a, Acvr1, Acvr1b
  TGFbetareceptor II: family of Homo sapiens ACVR2B, BMPR2, AMHR2, ACVR2A, TGFBR2; Anopheles gambiae 1272354; Bos taurus ACVR2A, ACVR2B, TGFBR2; Caenorhabditis elegans daf-1, sma-6, daf-4; Canis lupus familiaris BMPR2, TGFBR2; Danio rerio A0AC58HFB6; Drosophila melanogaster wit, put; Gallus gallus ACVR2B, TGFBR2, ACVR2A, BMPR2; Macaca mulatta ACVR2B, ACVR2A, TGFBR2, AMHR2, BMPR2; Monodelphis domestica ACVR2B, BMPR2, ACVR2A; Mus musculus Acvr2a, Tgfbr2, Acvr2b, Amhr2, Bmpr2; Pan troglodytes ACVR2A, BMPR2, ACVR2B, AMHR2, TGFBR2; Rattus norvegicus Acvr2b, Acvr2a, Amhr2, Tgfbr2; Xenopus tropicalis acvr2b
  FKBP12: family of Homo sapiens FKBP1B, FKBP1A, FKBP1C, FKBP2; Anopheles gambiae AGAP012184; Bos taurus FKBP1A, LOC526524, FKBP1B; Caenorhabditis elegans fkb-2, fkb-8; Cryptococcus deneoformans JEC21 FPR1; Danio rerio fkbp1ab, fkbp1b, fkbp1aa; Deinococcus radiodurans R1 = ATCC 13939 = DSM 20539 DR_1839; Drosophila melanogaster Fkbp12; Eremothecium gossypii ATCC 10895 FPR1; Gloeobacter violaceus PCC 7421 glr0841; Leptospira interrogans serovar Lai str. 56601 fkpA; Macaca mulatta FKBP1B, FKBP1A; Mus musculus Fkbp1b, Fkbp2, Fkbp1a; Neurospora crassa OR74A fkr-2; Pan troglodytes FKBP1B, FKBP1A, FKBP2; Rattus norvegicus Fkbp1a, Fkbp2; Saccharomyces cerevisiae S288C FPR1; Schizosaccharomyces pombe 972h- fkh1; Streptomyces coelicolor A3(2) fkbP
  BAMBI: family of Homo sapiens BAMBI; Bos taurus BAMBI; Canis lupus familiaris BAMBI; Danio rerio bambia, bambib; Gallus gallus BAMBI; Macaca mulatta BAMBI; Monodelphis domestica BAMBI; Mus musculus Bambi; Pan troglodytes BAMBI; Rattus norvegicus Bambi
Leads to: step 8, step 6, step 2

(2) State transition
Inputs: TAK
Outputs: TAK {active}
Compartment: cytosol
Catalyst: Complex (TGFbetareceptor I/TGFbetareceptor II/ TGF_beta)
Where:
  TAK: family of Homo sapiens MAP3K7CL, MAP3K7; Bos taurus MAP3K7; Canis lupus familiaris MAP3K7; Drosophila melanogaster Tak1; Gallus gallus MAP3K7; Macaca mulatta MAP3K7; Monodelphis domestica MAP3K7; Mus musculus Map3k7, Map3k7cl; Pan troglodytes MAP3K7; Rattus norvegicus Map3k7
Leads to: step 3

(3) Heterodimer association
Inputs: TAB + TAK {active}
Outputs: Complex (TAK/TAB)
Compartment: cytosol
Where:
  TAB: family of Homo sapiens TAB1; Canis lupus familiaris TAB1; Macaca mulatta TAB1; Mus musculus Tab1; Pan troglodytes TAB1; Rattus norvegicus Tab1
  Complex (TAK/TAB) = complex of TAB, TAK {active}
Leads to: step 4, step 5

(4) State transition
Inputs: JNK
Outputs: JNK {active}
Compartment: cytosol
Regulated by: Complex (TAK/TAB)
Where:
  JNK: family of Homo sapiens MAPK9, MAPK8, MAPK10; Bos taurus MAPK10; Caenorhabditis briggsae A0AAE9EUM1; Caenorhabditis elegans Y51B9A.9, C49C3.10, jnk-1, kgb-1; Canis lupus familiaris MAPK9, MAPK10; Danio rerio mapk8b, mapk10; Drosophila melanogaster bsk; Gallus gallus MAPK8, MAPK10, MAPK9; Macaca mulatta MAPK10, MAPK8; Monodelphis domestica MAPK9; Mus musculus Mapk8, Mapk10, Mapk9; Ornithorhynchus anatinus MAPK9; Pan troglodytes MAPK8, MAPK9; Rattus norvegicus Mapk9, Mapk10
Leads to: step 12, Gene Transcription

(5) State transition
Inputs: P38
Outputs: P38 {active}
Compartment: cytosol
Regulated by: Complex (TAK/TAB)
Where:
  P38: family of Homo sapiens MAPK14, MAPK13, MAPK11, MAPK12; Bos taurus MAPK11, MAPK14, MAPK13; Caenorhabditis elegans pmk-2, pmk-1; Canis lupus familiaris MAPK13, MAPK12, MAPK14; Danio rerio mapk14a, mapk14b, mapk12a; Drosophila melanogaster p38c, p38a, p38b; Macaca mulatta MAPK11, MAPK14, MAPK12; Monodelphis domestica MAPK14, MAPK13; Mus musculus Mapk14, Mapk12, Mapk11, Mapk13; Pan troglodytes MAPK13, MAPK14; Rattus norvegicus Mapk13, Mapk11, Mapk14, Mapk12
Leads to: step 12, Gene Transcription

(6) State transition
Inputs: Ras-GDP
Outputs: Ras-GTP {active}
Compartment: cytosol
Catalyst: Complex (TGFbetareceptor I/TGFbetareceptor II/ TGF_beta)
Where:
  Ras-GDP: family of Homo sapiens HRAS, NRAS, RRAS; Anopheles gambiae 1269341; Aspergillus nidulans FGSC A4 rasA; Bos taurus RRAS, NRAS, KRAS; Caenorhabditis briggsae A0AAE9DKT9, A0AAE9DLW6, A0AAE9AFB2; Caenorhabditis elegans rheb-1, let-60, rab-10, ras-1; Candida albicans SC5314 RAS1; Canis lupus familiaris RRAS; Cryptococcus deneoformans JEC21 RAS1; Danio rerio hrasb, rras2, kras, hrasa, nras; Dictyostelium discoideum rasB, rasG, rasD, rasC, rasS; Dictyostelium purpureum rasB, rasS, rasD, rasG, rasC; Drosophila melanogaster Ras85D; Entamoeba histolytica HM-1:IMSS EHI_137700; Gallus gallus HRAS, NRAS; Macaca mulatta RRAS, HRAS; Monodelphis domestica NRAS, F7F5X1, KRAS; Mus musculus Nras, Hras, Rras; Nematostella vectensis NEMVEDRAFT_v1g247341; Neurospora crassa OR74A ras-1; Ornithorhynchus anatinus RRAS2; Pan troglodytes RRAS, NRAS, RRAS2, HRAS; Rattus norvegicus Nras, Rras; Saccharomyces cerevisiae S288C RAS1, RAS2; Schizosaccharomyces pombe 972h- ras1; Sclerotinia sclerotiorum 1980 UF-70 SS1G_13801
  Ras-GTP: family of Homo sapiens HRAS, NRAS, RRAS; Anopheles gambiae 1269341; Aspergillus nidulans FGSC A4 rasA; Bos taurus RRAS, NRAS, KRAS; Caenorhabditis briggsae A0AAE9DKT9, A0AAE9DLW6, A0AAE9AFB2; Caenorhabditis elegans rheb-1, let-60, rab-10, ras-1; Candida albicans SC5314 RAS1; Canis lupus familiaris RRAS; Cryptococcus deneoformans JEC21 RAS1; Danio rerio hrasb, rras2, kras, hrasa, nras; Dictyostelium discoideum rasB, rasG, rasD, rasC, rasS; Dictyostelium purpureum rasB, rasS, rasD, rasG, rasC; Drosophila melanogaster Ras85D; Entamoeba histolytica HM-1:IMSS EHI_137700; Gallus gallus HRAS, NRAS; Macaca mulatta RRAS, HRAS; Monodelphis domestica NRAS, F7F5X1, KRAS; Mus musculus Nras, Hras, Rras; Nematostella vectensis NEMVEDRAFT_v1g247341; Neurospora crassa OR74A ras-1; Ornithorhynchus anatinus RRAS2; Pan troglodytes RRAS, NRAS, RRAS2, HRAS; Rattus norvegicus Nras, Rras; Saccharomyces cerevisiae S288C RAS1, RAS2; Schizosaccharomyces pombe 972h- ras1; Sclerotinia sclerotiorum 1980 UF-70 SS1G_13801
Leads to: step 7

(7) State transition
Inputs: p42/p44MAPKs
Outputs: p42/p44MAPKs {active}
Compartment: cytosol
Regulated by: Ras-GTP {active}
Where:
  p42/p44MAPKs: family of Homo sapiens MAPK3, MAPK1; Arabidopsis thaliana MPK7, MPK1, MPK13, MPK6, MPK10, MPK2, MPK14, MPK4, MPK11, MPK3; Aspergillus nidulans FGSC A4 mpkB; Bos taurus MAPK3; Caenorhabditis elegans mpk-1; Candida albicans SC5314 CEK1; Canis lupus familiaris MAPK1, A0A8I3NHW4; Chlamydomonas reinhardtii CHLRE_01g010000v5; Danio rerio mapk3, mapk1; Macaca mulatta MAPK1, MAPK3; Monodelphis domestica F7E823, MAPK3, MAPK1; Mus musculus Mapk1, Mapk3; Mycosarcoma maydis UMAG_03305; Neurospora crassa OR74A mak-2; Oryza sativa Japonica Group MPK1, MPK4, MPK5, MPK3; Pan troglodytes MAPK1, MAPK3; Parastagonospora nodorum SN15 A0A7U2HYS4; Rattus norvegicus Mapk3, Mapk1; Saccharomyces cerevisiae S288C FUS3, KSS1; Schizosaccharomyces pombe 972h- spk1; Sclerotinia sclerotiorum 1980 UF-70 SS1G_11866
Leads to: step 12, Gene Transcription

(8) State transition
Inputs: RSmads
Outputs: RSmads {active}
Compartment: cytosol
Catalyst: SARA | Complex (TGFbetareceptor I/TGFbetareceptor II/ TGF_beta)
Where:
  RSmads: family of Homo sapiens SMAD9, SMAD5, SMAD1, SMAD2, SMAD3; Anopheles gambiae AGAP008551; Bos taurus SMAD2, SMAD1; Caenorhabditis briggsae A0AAE9JCH1, A0AAE9DUA6; Caenorhabditis elegans sma-2, daf-8, tag-68, sma-4; Canis lupus familiaris SMAD9, SMAD5, SMAD2; Danio rerio smad3b, smad1, smad5, smad3a, smad2; Drosophila melanogaster Smox, Mad; Gallus gallus SMAD1, SMAD3, SMAD5; Macaca mulatta SMAD3, SMAD2, SMAD9, SMAD1, SMAD5; Monodelphis domestica SMAD9, SMAD5, SMAD2, SMAD1; Mus musculus Smad5, Smad3, Smad2, Smad9, Smad1; Ornithorhynchus anatinus SMAD9, SMAD1, SMAD2; Pan troglodytes SMAD3, SMAD1, SMAD2, SMAD9; Rattus norvegicus Smad1, Smad5, Smad9, Smad3, Smad2
  SARA: family of Homo sapiens ZFYVE9, ZFYVE16; Anopheles gambiae AGAP004049; Bos taurus ZFYVE9; Canis lupus familiaris ZFYVE9; Drosophila melanogaster Sara; Macaca mulatta ZFYVE16; Pan troglodytes ZFYVE16, ZFYVE9
Leads to: step 9

(9) Heterodimer association
Inputs: RSmads {active} + Co-Smads
Outputs: Complex (Co-Smads/RSmads)
Compartment: cytosol
Negative regulators: I-Smads
Where:
  Co-Smads: family of Homo sapiens SMAD4; Anopheles gambiae AGAP002902; Bos taurus SMAD4; Drosophila melanogaster Med; Macaca mulatta SMAD4; Monodelphis domestica F7DR31; Mus musculus Smad4; Ornithorhynchus anatinus SMAD4; Pan troglodytes SMAD4; Rattus norvegicus Smad4
  Complex (Co-Smads/RSmads) = complex of RSmads, Co-Smads
  I-Smads: family of Homo sapiens SMAD7, SMAD6; Bos taurus SMAD7, SMAD6; Canis lupus familiaris SMAD6, SMAD7; Mus musculus Smad7, Smad6; Pan troglodytes SMAD7, SMAD6; Rattus norvegicus Smad6, Smad7
Leads to: step 10

(10) Transport
Inputs: Complex (Co-Smads/RSmads) [cytosol]
Outputs: Complex (Co-Smads/RSmads) [nucleus]
Leads to: step 11

(11) Heterodimer association
Inputs: Co-activators corepressors + Complex (Co-Smads/RSmads)
Outputs: Complex (Co-activators corepressors/Co-Smads/ RSmads)
Compartment: nucleus
Where:
  Co-activators corepressors: family of Homo sapiens DCP1B, FOXH1, ATF2, JUN, EP300, FOSL1, CITED1, JUND, SNIP1, JUNB, SKI, CREBBP, CITED2, SKIL; Arabidopsis thaliana HAC2, HAC4, HAC12, DDL, HAC1, HAC5; Bos taurus FOSL1, JUNB, JUN, DCP1A, CREBBP, CITED2, SKIL, EP300, SKI, CITED1; Caenorhabditis elegans cbp-1; Canis lupus familiaris FOSL1, SKI, DCP1A, SKIL, ATF2, JUNB, CREBBP; Danio rerio skib, skia, junbb, foxh1, cited4b; Drosophila melanogaster Jra, CG17168, DCP1; Gallus gallus SKI, CITED2, JUN, SKIL, ATF2, CITED3; Macaca mulatta EP300, FOSL1, JUNB, CREBBP, DCP1B, SNIP1, DCP1A; Monodelphis domestica CREBBP, ATF2; Mus musculus Foxh1, Cited2, Junb, Fosl1, Jun, Cited1, Skil, Atf2, Jund, Ep300, Crebbp, Dcp1a, Ski; Pan troglodytes CITED1, FOXH1, ATF2, FOSL1, SNIP1, SKIL, DCP1B, CREBBP, CITED2, JUNB, EP300; Rattus norvegicus Ski, Cited2, Skil, Junb, Dcp1a, Jun, Foxh1, Fosl1, Cited1, Crebbp
  Complex (Co-activators corepressors/Co-Smads/ RSmads) = complex of Co-Smads, Co-activators corepressors, RSmads
Leads to: step 12, Gene Transcription

(12) Transcription
Product: I-SMAD (RNA)
Template: I-SMAD (DNA)
Compartment: nucleus
Activators (+): JNK {active} [cytosol] | p42/p44MAPKs {active} [cytosol] | Complex (Co-activators corepressors/Co-Smads/ RSmads) | P38 {active} [cytosol]
Where:
  I-SMAD (DNA): genes of PANTHER subfamilies PTHR13703:SF28, PTHR13703:SF44
Leads to: step 13

(13) Translation
Product: I-Smads [cytosol]
Template: I-SMAD (RNA) [nucleus]
Leads to: step 9

(14) Heterodimer association
Inputs: RSmads + Smurfs
Outputs: Complex (Smurfs/RSmads)
Compartment: cytosol
Where:
  Smurfs: family of Homo sapiens SMURF1, SMURF2; Bos taurus SMURF2, SMURF1; Canis lupus familiaris SMURF1; Danio rerio smurf2, smurf1; Drosophila melanogaster Smurf; Gallus gallus SMURF2, SMURF1; Macaca mulatta SMURF1, SMURF2; Monodelphis domestica SMURF1; Mus musculus Smurf1, Smurf2; Ornithorhynchus anatinus SMURF1, SMURF2; Pan troglodytes SMURF1, SMURF2; Rattus norvegicus Smurf1, Smurf2
  Complex (Smurfs/RSmads) = complex of Smurfs, RSmads
Leads to: step 15

(15) State transition
Inputs: Complex (Smurfs/RSmads)
Outputs: (degraded)
Compartment: cytosol

Genes (92): ACVR1, ACVR1B, ACVR1C, ACVR2A, ACVR2B, ACVRL1, AMHR2, ATF2, BAMBI, BMP1, BMP10, BMP15, BMP2, BMP3, BMP4, BMP5, BMP6, BMP7, BMP8A, BMP8B, BMPR1A, BMPR1B, BMPR2, CITED1, CITED2, CREBBP, DCP1B, EP300, FKBP1A, FKBP1B, FKBP1C, FKBP2, FOSL1, FOXH1, GDF1, GDF10, GDF11, GDF15, GDF2, GDF3, GDF5, GDF6, GDF7, GDF9, GDNF, HRAS, INHBA, INHBB, INHBC, INHBE, JUN, JUNB, JUND, LEFTY1, LEFTY2, MAP3K7, MAP3K7CL, MAPK1, MAPK10, MAPK11, MAPK12, MAPK13, MAPK14, MAPK3, MAPK8, MAPK9, MSTN, NODAL, NRAS, RRAS, SKI, SKIL, SMAD1, SMAD2, SMAD3, SMAD4, SMAD5, SMAD6, SMAD7, SMAD9, SMURF1, SMURF2, SNIP1, TAB1, TGFB2, TGFB3, TGFBR1, TGFBR2, TLL1, TLL2, ZFYVE16, ZFYVE9